Regulon: Trp_leader regulon
Species: Brucella melitensis 16M
Database: RegPrecise 3
Biological process: Tryptophan biosynthesis
Regulator family: RF00513
Regulog: Trp_leader - Rhizobiales
Regulator type: RNA regulatory element
Size: 1 genes in 1 operons
Method: comparative genomics reconstruction; positions are relative to the first gene's start codon

Regulated operons:
Operon trpEG
  Element: ACGGTTGGTGGTGGG... at -184 (score 20.7)
  trpEG (BMEI0449): Anthranilate synthase, aminase component (EC 4.1.3.27) / Anthranilate synthase, amidotransferase component (EC 4.1.3.27) @ Para-aminobenzoate synthase, amidotransferase component (EC 2.6.1.85) # TrpAa/TrpAb@PabAb
